Causal activity model. Organism: Mus musculus.

1. activity of Fbxo24 [PMID 38470475]
   occurs in: spermatid [PMID 38470475]
   is causally upstream of or within mRNA splicing, via spliceosome [PMID 38470475]
2. activity of Fbxo24 [PMID 38470475]
   occurs in: testis [PMID 38470475]
   is causally upstream of or within piRNA processing [PMID 38470475]
3. activity of Fbxo24 [PMID 38470475]
   occurs in: sperm [PMID 38470475]
   is causally upstream of or within cilium organization [PMID 38470475]
4. activity of Fbxo24 [PMID 38470475]
   is causally upstream of or within spermatogenesis [PMID 38470475]
5. activity of Fbxo24 [PMID 38470475]
   occurs in: testis [PMID 38470475]
6. activity of Fbxo24 [PMID 38470475]
   is causally upstream of or within single fertilization [PMID 38470475]
7. activity of Fbxo24 [PMID 38470475]
   is causally upstream of or within axoneme assembly [PMID 38470475]
8. activity of Fbxo24 [PMID 38470475]
   is causally upstream of or within chromatin organization [PMID 38470475]
9. activity of Fbxo24 [PMID 38470475]
   is causally upstream of or within mitochondrion organization [PMID 38470475]
10. activity of Fbxo24 [PMID 38470475]
   is causally upstream of or within step 11 (protein catabolic process) [PMID 38470475]
11. protein catabolic process
   Piwi1
12. protein binding, enabled by Fbxo24 [PMID 38470475]
13. protein binding, enabled by Srsf2 [PMID 38470475]
14. protein binding, enabled by Srsf3 [PMID 38470475]
15. protein binding, enabled by Srsf9 [PMID 38470475]
16. protein binding, enabled by Piwil1 [PMID 38470475]
Other statements:
- Fbxo24 (part of SCF ubiquitin ligase complex) [PMID 38470475]

Gene products: Fbxo24, Piwil1, Srsf2, Srsf3, Srsf9

Model: Fbxo24, Srsf2, Srsf3, Srsf9, Piwi1 mouse PMID:38470475